20-COOH-LTB4 (cpd03539) in ModelSEED biochemistry

formula C20H28O6, charge -2, mass 364.0; SMILES O=C([O-])CCCC/C=C\C[C@@H](O)/C=C/C=C/C=C\[C@@H](O)CCCC(=O)[O-]; InChIKey SXWGPVJGNOLNHT-VFLUTPEKSA-L

Synonyms: (5S,6Z,8E,10E,12R,14Z)-5,12-dihydroxyicosa-6,8,10,14-tetraenedioate; 20-COOH-Leukotriene B4; 20-COOH-leukotriene B4; 20-Carboxy-leukotriene B4; 20-carboxy-LTB4; 20-carboxy-leukotriene B4; 5,12-Dihydroxy-delta5,8,11,14-eicosapolyendioic acid

KEGG C05950; MetaCyc CPD-24732; ChEBI 90722

Formed in:
- 20-OH-LTB4 => 20-COOH-LTB4 (rxn03163)
- O2 + 20-oxo-leukotriene B4 + reduced [NADPH--hemoprotein reductase] <=> H2O + 2 H+ + 20-COOH-LTB4 + oxidized [NADPH--hemoprotein reductase] (rxn52671)
- 2 O2 + 20-OH-LTB4 + 2 Reduced flavin <=> 3 H2O + 3 H+ + 20-COOH-LTB4 + 2 Flavin (rxn58636)
- O2 + Reduced flavin + 20-oxo-leukotriene B4 <=> H2O + 2 H+ + 20-COOH-LTB4 + Flavin (rxn60251)